Ortholog: spore coat-associated protein N
KEGG ortholog K06336
Symbol: tasA, cotN

Functional classification:
* KEGG Orthology (KO) > Brite Hierarchies > Protein families: metabolism > Peptidases and inhibitors
* Peptidases and inhibitors > Metallo peptidases > Family M73

Genes in model organisms:
* Bacillus subtilis subsp. subtilis 168: tasA

References:
* Romero D et al. An accessory protein required for anchoring and assembly of amyloid fibres in B. subtilis biofilms. Mol Microbiol 80:1155-68 (2011) doi:10.1111/j.1365-2958.2011.07653.x
